Sdc4: innate immunity interactions
Curated in InnateDB. Organism: Mus musculus.

- Tal1 interacts with Sdc4 (physical association; Sdc4 dna). chromatin immunoprecipitation assay, hematopoietic progenitor cell, hematopoietic cell line, PMID 19346495